# POLR2F
Type: protein
Organism: Homo sapiens
Identifier: P61218
Protein name: DNA-directed RNA polymerases I, II, and III subunit RPABC2

Targets:
- POLR2F is a component of RNA Polymerase I (complex). PMID 22260999
- POLR2F is a component of RNA Polymerase II (complex). PMID 9852112
- POLR2F is a component of RNA Polymerase III (complex). PMID 12391170